decanoate + ATP + H(+) = decanoyl-AMP + diphosphate
Rhea reaction RHEA:65008

Left side:
- decanoate: CHEBI:27689; formula C10H19O2, charge -1; SMILES CCCCCCCCCC(=O)[O-]
- ATP [ATP(4−)]: CHEBI:30616; formula C10H12N5O13P3, charge -4; SMILES Nc1ncnc2c1ncn2[C@@H]1O[C@H](COP(=O)([O-])OP(=O)([O-])OP(=O)([O-])[O-])[C@@H](O)[C@H]1O
- H(+) [hydron]: CHEBI:15378; formula H, charge 1; SMILES [H+]
Right side:
- decanoyl-AMP [decanoyl-AMP(1−)]: CHEBI:156261; formula C20H31N5O8P, charge -1; SMILES CCCCCCCCCC(=O)OP(=O)([O-])OC[C@H]1O[C@@H](n2cnc3c(N)ncnc32)[C@H](O)[C@@H]1O
- diphosphate [diphosphate(3−)]: CHEBI:33019; formula HO7P2, charge -3; SMILES O=P([O-])([O-])OP(=O)([O-])O
Reaction SMILES (left to right): CCCCCCCCCC(=O)[O-].NC1=NC=NC2=C1N=CN2[C@@H]1O[C@H](COP(=O)([O-])OP(=O)([O-])OP(=O)([O-])[O-])[C@@H](O)[C@H]1O.[H+]>>CCCCCCCCCC(=O)OP(=O)([O-])OC[C@H]1O[C@@H](N2C=NC3=C2N=CN=C3N)[C@H](O)[C@@H]1O.O=P([O-])([O-])OP(=O)([O-])O
Status: approved, chemically balanced.
Comment: RHEA:65008 part of RHEA:65004
Specific form of: a medium-chain fatty acid + ATP + H(+) = a medium-chain fatty acyl-AMP + diphosphate (RHEA:56920)

Enzymes curated in Swiss-Prot (3 proteins, 3 organisms):
- Mycolicibacterium smegmatis (strain ATCC 700084 / mc(2)155) (Mycobacterium smegmatis): fadD32, Long-chain-fatty-acid--AMP ligase FadD32 (A0R618; physiological direction left-to-right; experimental; PMID:23364516)
- Mycobacterium tuberculosis (strain ATCC 25618 / H37Rv): fadD10, Medium/long-chain-fatty-acid--[acyl-carrier-protein] ligase FadD10 (P9WQ55; physiological direction left-to-right; curator inference; PMID:22451903)
- Teredinibacter turnerae (strain ATCC 39867 / T7901): ttuA, Medium-chain-fatty-acid--[acyl-carrier-protein] ligase TtuA (C5BK10; curator inference; PMID:26441143)

Literature: PMID:22451903
